Pathway figure: The purine nucleotide cycle in relation to the tricarboxylic acid cycleA schematic representation of the pathways with major metabolite structures addressed in the present study
Paper: Brain adenylosuccinate is dramatically increased under global ischemia without evidence for purine nucleotide cycle activation. Drew R. Seeger, et al. J Neurochem. 2025 Jun;169(6). PMC12258057, F1
Possible Mus musculus genes, matched automatically to the figure's text: oh, Adsl, H20

Caption: A schematic representation of the purine nucleotide cycle in relation to the tricarboxylic acid cycleA schematic representation of the pathways with major metabolite structures addressed in the present study. The diagram represents the anaplerotic role of purine nucleotide cycle (PNC) in the conversion of aspartate to fumarate, increasing tricarboxylic acid cycle (TCA) capacity and leading to succinate accumulation through canonical or reversed TCA. In PNC, aspartate condensates with IMP to produce adenylosuccinate (AdSucc). The reaction requires energy in the form of GTP and might be catalyzed by adenylosuccinate synthase (ADSS) represented by two isoenzymes: ADSS like enzyme 1 (ADSSL1, also called ADSS1, mainly expressed in muscle) and ADSS (also called ADSS2). In the next step, AdSucc is cleaved by adenylosuccinate lyase (ADSL) to produce fumarate and AMP, which regenerates IMP through AMP deaminase (AMPD). Upon entering TCA, fumarate might increase its capacity by generating oxaloacetate in the canonical pathway, generating succinate through substrate phosphorylation in order to maintain energy production under hypoxia/ischemia. Alternatively, it might undergo the reverse TCA reaction (orange arrow) to directly produce succinate and restore the reduced cofactor FADH2 to maintain reduction potential under tissue hypoxia or ischemia
